Pathway figure: How Reactive Oxygen Species contribute to insulin resistance
Paper: Oxidative stress and diabetes: Glucose response in the cROSsfire. Emma Louise Walton. Biomed J. 2017 Oct;40(5):241-244. PMC6138607, F1
Possible Homo sapiens genes, matched automatically to the figure's text: AIMP2, DECR1, AKT1, AKT2, AKT3, NOX4, RAC1, RAC2, RAC3, RHOG, SLC2A4, SLC2A1, CRK, MAPK14, MAPK1, GRAP2, AHSA1, POLDIP2, MAPK11, MAPK12, MAPK13, MAPK3, MAPK8, MAPK9, MAPK10, CSNK2A1, CSNK2A2, CSNK2B, NFKB1

Caption: How Reactive Oxygen Species contribute to insulin resistance. ROS contributes to insulin resistance by promoting the translocation of GLUT4 to lysosomes, as well as inducing various cellular stress pathway. This figure was kindly provided by Hurrle and Hsu and the signalling pathways involved are described further in their review.
